Drug: Lucatumumab (USAN)
KEGG drug D08942

Properties
- Type: Monoclonal antibody

Efficacy
- Antineoplastic, Anti-CD40 antibody

Targets
- TNFRSF5 (CD40)

Classification
- Target-based classification of drugs > Cytokines and receptors > Cytokine receptors > Tumor necrosis factor receptors > TNFRSF5 (CD40)

Cross-references
- CAS: 903512-50-5
- PubChem: 96025625
